CAB4 (SGD:S000003509)
Organism: Saccharomyces cerevisiae S288C
Type: Gene Ontology causal activity model

Annotated activities:
- CAB4 acts in coenzyme A biosynthetic process [PMID 19266201]
- CAB4 has pantetheine-phosphate adenylyltransferase activity [PMID 11923312]
Other statements:
- CAB4 (located in cytoplasm) [PMID 14690591]
- CAB4 (located in nucleus) [PMID 14690591]
- CAB4 (part of CoA-synthesizing protein complex) [PMID 23789928]